Curated chemical-gene interactions, Comparative Toxicogenomics Database
Organism: Mus musculus

Interactions in context:
- the compound promotes the reaction [Zymosan results in increased expression of IL10 mRNA] (PMID 11301049)
- the compound promotes the reaction [Zymosan results in increased expression of IL10 protein] (PMID 11301049)
- PTGER4 protein affects the reaction [the compound promotes the reaction [Zymosan results in increased expression of IL10 mRNA]] (PMID 11301049)
- PTGER4 protein affects the reaction [the compound promotes the reaction [Zymosan results in increased expression of IL10 protein]] (PMID 11301049)
- PTGER4 protein affects the reaction [the compound inhibits the reaction [Zymosan results in increased expression of TNF mRNA]] (PMID 11301049)
- PTGER4 protein affects the reaction [the compound inhibits the reaction [Zymosan results in increased expression of TNF protein]] (PMID 11301049)
- the compound inhibits the reaction [Zymosan results in increased expression of TNF mRNA] (PMID 11301049)
- the compound inhibits the reaction [Zymosan results in increased expression of TNF protein] (PMID 11301049)

Compound: ONO-AE1-329 (MeSH C461399)
